CDK1
Canis lupus familiaris, iPTMnet

Note: the organism is that of the substrates

Substrates (phosphorylation sites) (1):
- DES (desmin): S28 (UniProt); S32 (UniProt); PMID 24413773
